Pathway figure: Synthetic biology strategies for enhancing astaxanthin production
Paper: Harnessing synthetic biology for tetraterpenoid astaxanthin production: Recent advances and challenges. Yue Hou, et al. Synth Syst Biotechnol. 2026 Mar;11(NA). PMC12595428, F1

Caption: Synthetic biology strategies for enhancing astaxanthin production. (a) Static engineering optimizes pathway flux via RBS engineering, gene copy number tuning (chromosomal/plasmid-based replication), promoter engineering (transcriptional control), and CRISPR activation/interference (CRISPR a/i) for precise gene regulation; (b) Directed evolution improve enzyme catalytic activity and stability; (c) Chimeric protein ensures correct protein expression; (d) Spatial engineering strategies include fusion proteins to channel substrates, scaffold-mediated enzyme colocalization, and compartmentalization to mitigate diffusion limits and substrate inhibition; (e) Dynamic control decouples cell growth from astaxanthin accumulation using inducible systems responsive to temperature, light, biomass signals, or metabolite levels; (f) Lipid droplet engineering enhances intracellular storage capacity. The blue dashed arrows represent “point”. The green dashed arrows represent “Line”. The yellow dashed arrows represent “plane”
